adenosine ribonucleotides de novo biosynthesis

Organism: Arabidopsis thaliana
Source: AraCyc PMN 17

Reaction steps:
1. L-aspartate + IMP + GTP => adenylosuccinate + phosphate + GDP + 2 H+ (EC 6.3.4.4; ADENYLOSUCCINATE-SYNTHASE-RXN)
   no enzyme is linked to this step in the database
2. adenylosuccinate => AMP + fumarate (EC 4.3.2.2; AMPSYN-RXN)
   enzyme: adenylosuccinate lyase, encoded by AT1G36280, AT4G18440
3. ATP + AMP <=> 2 ADP (EC 2.7.4.3; ADENYL-KIN-RXN)
   enzyme: adenylate kinase, encoded by AT3G47460, AT2G39270, AT3G01820, AT5G47840, AT5G62410, AT5G63400, AT5G35170, AT2G27170, AT5G50370, AT5G48600, AT3G54670
   enzyme: AMP kinase, encoded by AT5G60340; evidence: PMID 11696011, 14670601, 21749322, 16664952, 18252705, 7766884, 18162585, 23121860, 15618410. Note: Adenylate kinase (AK) is ubiquitous in the cells of all living organisms and plays a crucial role in adenine nucleotide metabolism, governing the equilibrium of adenylates in vivo. In plants the enzyme's activity has profound consequences for photosynthetic [PMID 11696011] and respiratory metabolism [PMID 14670601], as well as primary metabolism under low oxygen conditions (hypoxia and anoxia) [PMID 21749322]. Various isoforms of AK were found in different subcellular locations and with various functions in a wide range of plant species, such as Zea mays [PMID 16664952], Solanum tuberosum [PMID 18252705], and Oryza sativa [PMID 7766884]. The Arabidopsis thaliana genome contains 10 genes with an adenylate/cytidylate kinase signature, eight of which identified as putative adenylate kinases (AMK1 through AMK7 and AAK6). At least two members (AMK2 and AMK5) of this gene family are targeted to plastids, AMK3 and AMK4 are cytosolic, AMK7 is mitochondrial [PMID 18162585] and AAK6 is located in the nucleus [PMID 23121860]. The location of AMK1 is disputed. In one report a reduced adenylate kinase activity was observe in isolated chloroplasts from mutants with disruption of AMK1, leading to the conclusion that AMK1 is located in plastids [PMID 15618410]. However, later work using a stably transformed GFP-fusion with AMK1 revealed mitochondrial localization [PMID 18162585]. It is possible that this enzyme has dual targeting. Expression analysis found that AMK1 to AMK5 are much higher expressed than AMK6, and that AMK7 is expressed at the detection limit. Expression of AMK2 and AMK5 was positively correlated with the expression of genes involved in photosynthesis and major carbohydrate metabolism, and the expression of AMK3, AMK4, and AMK1 was negatively correlated with genes of photosynthesis and uncorrelated with genes of carbohydrate metabolism. A significant positive correlation was found for the expression of AMK1 with genes of light-independent energy metabolism [PMID 18162585]. The AAK6 gene has been cloned and expressed in Escherichia coli, and the recombinant protein was purified and characterized [PMID 23121860]. The enzyme has characteristic adenylate kinase properties, with ATP as the preferred phosphate donor and AMP as the best phosphate acceptor, although the enzyme can phosporylate a few other nucleotides, including dAMP. AAK6 T-DNA insertion mutants had decreased stem growth compared with wild-type plants, suggesting it is an essential growth factor in Arabidopsis [PMID 23121860].
   enzyme: adenylate kinase, encoded by AT2G37250; located in chloroplast; evidence: PMID 15618410. Note: The enzyme catalyzing the reversible transphosphorylation reaction that interconverts ADP to ATP and AMP, i.e. adenylate kinase has been identified and characterized in Arabidopsis thaliana. The enzyme is located in the chloroplast as demonstrated by both cellular fractionation and green fluorescent protein (GFP) localization experiments [PMID 15618410].

Genes (46): AT1G36280, AT4G18440, ATSMC2, AT2G39270, AT3G01820, AMK2, SMC2, ADK1, AT5G35170, TTN7, AAK6, AT5G50370, ADK, SMC3, TTN8, ADSS, atp8, AT5G08680, ATP3, AT5G08690, atp1, AT2G07707, VHA-A, AT5G08670, AT2G07698, VAG2, AT1G16820, VMA10, VHA-E3, AT3G42050, ATP5, AT1G51650, AT3G58730, VHA-E2, TUF, AT4G02620, VATG3, atpA, atpB, atpE, ATPD, ATPC1, ATPC2, atpH, atpF, atpI

Identifier: PWY-7219
Pathway class: Purine Riboucleotide De Novo Biosynthesis
Part of: superpathway of adenosine nucleotides de novo biosynthesis I (from IMP and L-aspartate); superpathway of purine nucleotides de novo biosynthesis I
Linked pathways: L-aspartate -> L-aspartate biosynthesis; IMP -> Inosine-5'-phosphate Biosynthesis
References: PMID 2404765

Summary:
Supporting evidence for this pathway in Arabidopsis thaliana col: This pathway is on the list of Common Viridiplantae Pathways (CVP) generated for the COMET project, which includes pathways that are thought to be present in all or most Viridiplantae species including algae. All UPP pathways are automatically imported into databases regardless of Pathologic predictions. Summary from MetaCyc: The first purine nucleotide that is synthesized de novo is IMP (IMP). IMP is converted to adenylosuccinate by the enzyme EC 6.3.4.4, and the latter is converted to the first adenosine nucleotide, adenosine 5'-monophosphate (AMP) by the action of EC 4.3.2.2. AMP is phosphorylated to ADP and subsequently to ATP. The first reaction is catalyzed by EC 2.7.4.3. Reactions that convert ADP to ATP are numerous and found in multiple pathways, including fueling pathways such as anaerobic respiration, TCA-cycle based aerobic respiration, fermentation, and glycolysis, and thus this conversion is not included in this pathway. A major source for this conversion is the ATP synthase complex (EC 3.6.3.14), which is membrane bound and utilizes the proton gradient across membranes to phosphorylate ADP. That enzyme is described in pathway ATP biosynthesis. In some bacteria ADP can also be converted to the deoxy form dATP (see adenosine deoxyribonucleotides de novo biosynthesis II). Genetic studies indicate that in bacterial systems the majority of de novo purine biosynthetic genes are unlinked but may act as a single unit of regulation controlled by the PC00033 [PMID 2404765].
